Protein: VHS1
Species: Saccharomyces cerevisiae S288C
Database: Gene Ontology annotations (SGD)
Regulator gene: S000002655, putative serine/threonine protein kinase VHS1

Targets (1):
- SIP5 (S000004748), Sip5p: target of protein serine/threonine kinase activity, direct assay, PMID 29249654
